Possible Homo sapiens genes, matched automatically to the figure's text: NODAL, SMAD2, SMAD3, WTAP, METTL3, FTO, METTL14

Caption: m6A RNA methylation interacts with H3K36me3, ERK, GSK-3, and Activin/Nodal signaling pathway to regulate ESC self-renewal, differentiation, cell stemness, and pluripotency.
Paper: The Role of RNA Methylation in Regulating Stem Cell Fate and Function-Focus on m6A. Weiwei Sun, et al. Stem Cells Int. 2021;2021:8874360. PMC8568546, F1
Pathway figure: RNA Methylation in Regulating Stem Cell Fate and Function-Focus on m6A
